Reaction: 3 hydroxy 5Z tetradecenyl CoA (MNXM1092469) = Trans cis tetradeca 2 5 dienoyl CoA (MNXM1094272) + H2O (WATER)
Not balanced or not checked.
Compounds:
- 3 hydroxy 5Z tetradecenyl CoA (MNXM1092469; biggM:R_3htd5coa)
- Trans cis tetradeca 2 5 dienoyl CoA (MNXM1094272; biggM:tded5_2_coa)
- H2O (WATER; mnx:WATER), H2O, charge 0, SMILES [H]O[H]

The same reaction in each source database:
- BiGG: H2O H2O + Trans cis tetradeca 2 5 dienoyl CoA = 3 hydroxy  5Z  tetradecenyl CoA

Names: 3 hydroxyacyl Coa dehydratase 3R 3 hydroxy 5Z tetradecenyl CoA

Source identifiers: BiGG RECOAH23
MetaNetX MNXR162531
